A drug

Efficacy:
  Replenisher (erythrocyte)

This drug is Concentrated frozen-thawed human red blood cells.
KEGG drug D08818
Also called: Frozen thawed red cell (FTRC) (TN); Frozen thawed red cell  -leukocytes reduced  (FTRC-LR) (TN); Irradiated frozen thawed red cell (Ir-FTRC) (TN); Irradiated frozen thawed red cell -leukocytes reduced (Ir-FTRC-LR) (TN)

Classification:
  Therapeutic category of drugs in Japan > 6  Agents against pathologic organisms and parasites > 63  Biological preparations > 634  Human blood preparations > 6342  Blood components preparations

Comment:
  Therapeutic category: 6342
  Product: D08818<JP>

Cross-references:
  PubChem: 96025501
